DLD (dihydrolipoamide dehydrogenase)
Homo sapiens, OmniPath curated transcription factor targets

Targets, with the resources that list them (1):
- YAP1 (Yes1 associated transcriptional regulator): KEGG
